enabled by TOF1 Scer
GO-CAM causal activity model. Organism: Saccharomyces cerevisiae S288C.
Gene products: TOF1

Activities:
1. activity of TOF1 [mutant phenotype: PMID 16418273]
   is causally upstream of or within replication fork arrest [mutant phenotype: PMID 16418273]

2. activity of TOF1 [mutant phenotype: PMID 18632578]
   is causally upstream of or within replication fork processing [mutant phenotype: PMID 18632578]